Increased, Thyroxine (T4) in serum leads to Altered, Thyroid hormone-dependent gene expression
Key event relationship 2242, AOP-Wiki
Upstream event: Increased, Thyroxine (T4) in serum
Downstream event: Altered, Thyroid hormone-dependent gene expression

Taxa (evidence): African clawed frog

Part of:
- Type II iodothyronine deiodinase (DIO2) inhibition leading to altered amphibian metamorphosis (AOP 190)